Reaction: NADH + Apoptosis-inducing factor <-> AIF-NADH complex (SABIO-RK)

Mus musculus: enzyme, Aifm1 (Q9Z0X1). Source: Redox-dependent changes in molecular properties of mitochondrial apoptosis-inducing factor (PMID 18167347).
  Apoptosis-inducing factor + NADH => AIF-NADH complex; cofactor FAD; pH 7.5, 25 °C; kcat 0.2 s^-1, concentration(Apoptosis-inducing factor) 2e-05 M, Kd(NADH) 1.5e-07 M, Km(NADH) 0.0006 M, rate const. 2.8e-05 ± 5e-06 s^-1, kcat/Km(NADH) 300 M^-1 s^-1, rate const. 170 M^-1 s^-1
  NADH + Apoptosis-inducing factor => AIF-NADH complex; cofactor FAD; pH 7.5, 25 °C; kcat/Km(NADH) 600 M^-1 s^-1, kcat 0.3 s^-1, Km(NADH) 0.0005 M, rate const. 230 M^-1 s^-1
  Apoptosis-inducing factor + NADH => AIF-NADH complex; cofactor FAD; pH 7.5, 25 °C; kcat/Km(NADH) 300 M^-1 s^-1, kcat 0.2 s^-1, rate const. 190 M^-1 s^-1, Km(NADH) 0.0006 M
  Apoptosis-inducing factor + NADH => AIF-NADH complex; cofactor FAD; Km(NADH) 0.0006 M, kcat/Km(NADH) 1000 M^-1 s^-1, kcat 0.6 s^-1